Text mining of the figure suggests these Homo sapiens genes: FRZB, CTNNB1, LRP6, LRP5, RUNX2, MMP13

Caption: Activated Wnt canonical and non-canonical signaling pathways in OA. In healthy articular cartilage, the Wnt signaling pathway in articular cartilage and synovium is profoundly inhibited by the absence of Wnt-Wnt receptor interactions and β-catenin degradation through the proteasome pathway. In OA chondrocytes and synovial membrane cells, Wnt ligands bind to Frizzled/LRP5/6 receptors to activate the canonical pathway, in which the destruction complex moves to the cell membrane and releases β-catenin to translocate to the nucleus and binding with TCF/LEF family to control target gene transcription. For the non-canonical Wnt pathway, the protein kinase C (PKC) and c-Jun N-terminal Kinase (JNK) are activated to upregulate downstream target genes and pathways, including the calcium pathway
Paper: Osteoarthritis: pathogenic signaling pathways and therapeutic targets. Qing Yao, et al. Signal Transduct Target Ther. 2023;8:56. PMC9898571, F3
Pathway figure: Osteoarthritis: pathogenic signaling pathways and therapeutic targets
